Enzyme: NNS virus cap methyltransferase
EC 2.1.1.375
Class: Transferases > Transferring one-carbon groups > Methyltransferases
Systematic name: S-adenosyl-L-methionine:G(5')pppAACA-[mRNA] N7,2'-O-methyltransferase

## Reaction
- 2 S-adenosyl-L-methionine + G(5')pppAACA-[mRNA] = 2 S-adenosyl-L-homocysteine + m7G(5')pppAmACA-[mRNA] (overall reaction)
- (1a) S-adenosyl-L-methionine + G(5')pppAACA-[mRNA] = S-adenosyl-L-homocysteine + G(5')pppAmACA-[mRNA]
- (1b) S-adenosyl-L-methionine + G(5')pppAmACA-[mRNA] = S-adenosyl-L-homocysteine + m7G(5')pppAmACA-[mRNA]

## Substrates
- S-adenosyl-L-methionine; G(5')pppAACA-[mRNA]; G(5')pppAmACA-[mRNA]

## Products
- S-adenosyl-L-homocysteine; m7G(5')pppAmACA-[mRNA]; G(5')pppAmACA-[mRNA]

## Comment
- The enzyme from non-segmented negative strain (NNS) viruses (e.g. rhabdoviruses) catalyses two successive methylations. In higher eukaryotes the two methylations occur in the reverse order and are catalysed by two different enzymes (cf. EC 2.1.1.56, mRNA (guanine-N7)-methyltransferase, and EC 2.1.1.57, methyltransferase cap1) that do not required a specific motif.

## Orthologs
- Respirovirus RNA-directed RNA polymerase L (L, K25521)
- Lyssavirus RNA-directed RNA polymerase L (L, K21316)
- Rhabdoviridae RNA-directed RNA polymerase L (L, K26275)
- Pneumoviridae RNA-directed RNA polymerase L (L, K26133)
- Orthorubulavirus/Pararubulavirus RNA-directed RNA polymerase L (L, K26132)
- Morbillivirus RNA-directed RNA polymerase L (L, K19376)
- Novirhabdovirus RNA-directed RNA polymerase L (L, K26276)
- Henipavirus RNA-directed RNA polymerase L (L, K26131)

## History
- EC 2.1.1.375 created 2021

## References
- Rahmeh AA et al. Ribose 2'-O methylation of the vesicular stomatitis virus mRNA cap precedes and facilitates subsequent guanine-N-7 methylation by the large polymerase protein. J Virol 83:11043-50 (2009) PMID:19710136
